Organism: Streptococcus agalactiae serotype Ia (strain ATCC 27591 / A909 / CDC SS700)

Sub-pathway: D-tagatose 6-phosphate from D-galactose 6-phosphate
Step 1 of 1: Galactose-6-phosphate isomerase subunit LacA, gene lacA (SAK_1890), UniProt Q3JZ18, EC 5.3.1.26
  aldehydo-D-galactose 6-phosphate = keto-D-tagatose 6-phosphate [RHEA:13033]
  Evidence for the pathway: by sequence model
Step 1 of 1: Galactose-6-phosphate isomerase subunit LacB, gene lacB (SAK_1889), UniProt Q3JZ19, EC 5.3.1.26
  aldehydo-D-galactose 6-phosphate = keto-D-tagatose 6-phosphate [RHEA:13033]
  Evidence for the pathway: by sequence model

Pathway: D-galactose 6-phosphate degradation (carbohydrate metabolism) in Streptococcus agalactiae serotype Ia (strain ATCC 27591 / A909 / CDC SS700).
